microRNA: hsa-miR-3940-5p
Species: Homo sapiens
Database: miRTarBase
Content: experimentally tested microRNA to target interactions; genes are those of the organism named

Repressed targets with strong evidence (2):
- CCND1 (cyclin D1): qRT-PCR, Western blot; PMID 27988424
- USP28 (ubiquitin specific peptidase 28): Luciferase reporter assay, qRT-PCR, Western blot; PMID 27988424

Weak evidence from HITS-CLIP, PMID 19536157 (4):
DLC1 DSTYK LOXL2 RPTN

Weak evidence from HITS-CLIP, PMID 23313552 (4):
- ATXN2 (ataxin 2)
- NFYA (nuclear transcription factor Y subunit alpha)
- PTPN14 (protein tyrosine phosphatase non-receptor type 14)
- SCAMP3 (secretory carrier membrane protein 3)

Weak evidence from HITS-CLIP, PMID 23824327 (23):
- ANKS4B (ankyrin repeat and sterile alpha motif domain containing 4B)
- CORO2A (coronin 2A)
- DCAF5 (DDB1 and CUL4 associated factor 5)
- ERGIC2 (ERGIC and golgi 2)
- HM13 (histocompatibility minor 13)
- LINC00632 (long independently transcribed non-coding RNA 632)
- MED7 (mediator complex subunit 7)
- NOM1 (nucleolar protein with MIF4G domain 1)
- NUP93 (nucleoporin 93)
- PRR11 (proline rich 11)
- RAB3IP (RAB3A interacting protein)
- RIOK3 (RIO kinase 3)
- SACK1D (scaffolding CK1 anchoring protein D)
- SERPING1 (serpin family G member 1)
- SIX1 (SIX homeobox 1)
- SLC1A5 (solute carrier family 1 member 5)
- SLC22A3 (solute carrier family 22 member 3)
- SLFN12L (schlafen family member 12 like)
- TECPR2 (tectonin beta-propeller repeat containing 2)
- TIMELESS (timeless circadian regulator)
- TRPM7 (transient receptor potential cation channel subfamily M member 7)
- VIPR1 (vasoactive intestinal peptide receptor 1)
- ZFP14 (ZFP14 zinc finger protein)

Weak evidence from HITS-CLIP, PMID 27418678 (2):
ISY1 PPM1N

Weak evidence from PAR-CLIP, PMID 20371350 (3):
- H1-6 (H1.6 linker histone, cluster member)
- SDCBP (syndecan binding protein)
- SURF4 (surfeit 4)

Weak evidence from PAR-CLIP, PMID 21572407 (3):
- TPRG1L (tumor protein p63 regulated 1 like)
- CNNM2 (cyclin and CBS domain divalent metal cation transport mediator 2)
- ARF1 (ARF GTPase 1)

Weak evidence from PAR-CLIP, PMID 22012620 (1):
- CCDC117 (coiled-coil domain containing 117)

Weak evidence from PAR-CLIP, PMID 22100165 (1):
MAPRE2

Weak evidence from PAR-CLIP, PMID 23446348 (13):
- H1-4 (H1.4 linker histone, cluster member)
- H1-2 (H1.2 linker histone, cluster member)
- H2BC6 (H2B clustered histone 6)
- TXNIP (thioredoxin interacting protein)
- H3C2 (H3 clustered histone 2)
- H2BC13 (H2B clustered histone 13)
- H3C4 (H3 clustered histone 4)
- H2BC3 (H2B clustered histone 3)
- H2BC26 (H2B clustered histone 26)
- HOXC8 (homeobox C8)
- H2BC9 (H2B clustered histone 9)
- H2BC1 (H2B clustered histone 1)
- HNRNPUL1 (heterogeneous nuclear ribonucleoprotein U like 1)

Weak evidence from PAR-CLIP, PMID 23592263 (10):
AGO2, BAK1, EIF1AD, IRF2BP2, LCORL, MEIS3P1, PITPNM3, PPP6R1, RDH10, SETD1B

Weak evidence from PAR-CLIP, PMID 26701625 (2):
PEA15 PTMA
